Cardiomyopathy, Dilated
Organism: Homo sapiens
Source: DisGeNet, disease

Members (102):
1. ABCC9, ABRA, ACTC1, ACTN2, ADRB1, ADRB2, ALMS1, ANKRD1, ATM, BAG3, CAVIN4, CD36, CRYAB, CSF3, CSRNP1, CSRP3, CTF1, DES, DMD, DMPK, DNAJC19, DOLK, DSC2, DSG2, DSP, EGFR, EMD, EPG5, EYA4, FAS, FASLG, FASN, FHL1, FHL2, FKTN, FLNC, GATAD1, GLA, GPX1, HAMP, HFE, IDH2, ILK, ITGB1, JUP, LAMA4, LAMP2, LDB3, LMNA, MPO
2. MYBPC3, MYH6, MYH7, MYL2, MYL3, MYPN, NEBL, NEXN, NKX2-5, NPPA, NPPB, NR3C2, PDLIM3, PKP2, PLN, PRDM16, PRKAG2, PSEN1, PSEN2, RAB3GAP2, RAC1, RAF1, RBM20, RENBP, RYR2, SCN1B, SCN5A, SDHA, SGCD, SIK1, SLC22A5, SLC40A1, SOD2, SYNE1, SYNE2, TAFAZZIN, TCAP, TFR2, TMEM43, TMPO, TNNC1, TNNI3, TNNT2, TPM1, TTN, TTR, TXNRD2, UCP1, VCL, WDR12
3. WWTR1, XK